Reaction: Reduced glutathione + Enzyme-Glutathionylspermidine complex <-> Enzyme-Glutathione-Glutathionylspermidine complex (SABIO-RK)

Trypanosoma brucei: trypanothione synthase (EC 6.3.1.9), tryS (Q8IEX1). Source: Dissecting the catalytic mechanism of Trypanosoma brucei trypanothione synthetase by kinetic analysis and computational modeling (PMID 23814051).
  - Enzyme-Glutathionylspermidine complex + Reduced glutathione => Enzyme-Glutathione-Glutathionylspermidine complex